Possible Homo sapiens genes, matched automatically to the figure's text: GNAZ, GNAT3, GNAI2, GNAT2, DEFA6, ELF3, TNFSF14, RFT1, DLGAP1, GNAI1, HDAC1, GNAO1, GNAT1, EHD1, GNAI3, CLOCK

Caption: Flowering time genes recently identified as targets of selection in crop species. The Arabidopsis flowering time pathway is represented as a simplified schematic based on Ballerini and Kramer () and references in Table ; photoperiod response occurs under long-day (LD) conditions. The gray inset shows a simplified schematic of the rice photoperiod response pathway and immediate downstream genes (Hd3a and RFT1, both Arabidopsis FT homologs), based on Tsuji et al. () and references in Table . Small red circles correspond to rice flowering time genes in Table , with known regulatory interactions among them indicated by arrows and lines; interactions are for short-day (SD) photoperiod unless long-day (LD) is indicated. Letters in red circles correspond to homologous genes from other crop species, as follows: (A) barley HvCEN, (B) barley Ppd-H1, (C) rapeseed BnFLC.A10, (D) wheat Vrn1, (E) wheat Vrn2, (F) lentil SN, (G) maize ZmCCT, (H) pea HR, (I) sorghum Ma1, (J) soybean E1, (K) sunflower HaFT1 and paralogs. Positions of letters indicate known homologies to Arabidopsis or rice genes.
Paper: Crop plants as models for understanding plant adaptation and diversification. Kenneth M. Olsen, et al. Front Plant Sci. 2013;4:290. PMC3729982, F1
Pathway figure: Flowering time genes recently identified as targets of selection in crop species
